Organism: Homo sapiens
Source: HGNC, mainclass

Members (22):
- AGGF1, CHERP, CMTR1, GPANK1, GPATCH1, GPATCH11, GPATCH2, GPATCH3, GPATCH4, GPATCH8, GPKOW, NKRF, PINX1, RBM10, RBM17, RBM5, RBM6, SON, SUGP1, SUGP2, TFIP11, ZGPAT

Category: G-patch domain containing